# YjiR2 regulon

Organism: Marinobacter sp. ELB17
Source: RegPrecise 3
Regulator type: Transcription factor
Size: 1 genes in 1 operons
Method: comparative genomics reconstruction; positions are relative to the first gene's start codon

Regulated operons:
- PF02567. Site: CACAGAT-(18)-TACAGAA-(13)-ATCTGTA-(24)-TTCTGTT at -416 (score 13.7). Genes: PF02567 (MELB17_07954): Phenazine biosynthesis PhzC/PhzF protein.

Biological process: Metabolite transport
Regulator family: GntR/MocR
Regulator locus tag: MELB17_07959
Regulog: YjiR2 - Oceanospirillales/Alteromonadales
